Pathway figure: ALDH2 in tumorigenesis and tumor progression: Targeting ALDH2 as a potential cancer treatment
Paper: The role of ALDH2 in tumorigenesis and tumor progression: Targeting ALDH2 as a potential cancer treatment. Hong Zhang, et al. Acta Pharm Sin B. 2021 Jun;11(6):1400-1411. PMC8245805, F2
Candidate Homo sapiens genes, from OCR of the figure and alias matching: REV1

Caption: The mechanism of DNA damage repair for ALDH2 deficiency induced DNA damage. The ALDH2 deficiency can lead to acetaldehyde-induced DNA interstrand crosslinks, DNA double-strand breaks (DSB), and tandem mutation, which requires the Fanconi anemia pathway (FA), homologous recombination pathway (HR), Y-family DNA polymerase mediated pathway, classical non-homologous end-joining pathway (NHEJ), alternative non-homologous end-joining repair pathway (Alt-NHEJ), and NER pathway for DNA damage repair. The DNA interstrand crosslinks repair mechanisms involve FA and REV1 pathway. The difference between FA and REV1 pathways is that FA pathway needs to incise for unhooking the crosslink, which leads to DNA strand breaks or abasic sites. However, REV1 repair pathway can operate without excision and promote genome stability. The DSBs repair pathways of acetaldehyde-induced include HR, NHEJ, and Alt-NHEJ. When presents BRCA1/2 mutation or FA pathway inactivation, NHEJ, and Alt-NHEJ pathway are required to repair DSBs and this leads to mutagenesis. NER pathway mediates acetaldehyde-induced tandem mutation repair.
